EIF3C: innate immunity interactions
Curated in InnateDB. Organism: Homo sapiens.

- Complex of 11 interactors (physical association). coimmunoprecipitation, epithelial cell, cervical cancer cell line, PMID 18628297
- EIF3C interacts with Stat3 (physical association). pull down, epithelial cell, embryonic kidney cell line, PMID 24013128